MNXR97069: 5 dehydro 4 deoxyglucarate dehydratase decarboxylating

Reaction: CO2 + 2,5-dioxopentanoate + H2O = H(+) + 5-dehydro-4-deoxy-D-glucarate
Mass and charge balanced.
Compounds:
- CO2 (MNXM13; chebi:16526), CO2, charge 0, SMILES O=C=O
- 2,5-dioxopentanoate (MNXM770; chebi:58136), C5H5O4, charge -1, SMILES O=CCCC(=O)C(=O)[O-]
- H2O (WATER; mnx:WATER), H2O, charge 0, SMILES [H]O[H]
- H(+) (MNXM1; mnx:PROTON), H, charge 1, SMILES [H+]
- 5-dehydro-4-deoxy-D-glucarate (MNXM854; chebi:42819), C6H6O7, charge -2, SMILES O=C([O-])C(=O)C[C@H](O)[C@@H](O)C(=O)[O-]
EC numbers: 4.2.1.41 (5-dehydro-4-deoxyglucarate dehydratase)

The same reaction in each source database:
- BiGG 5DH4DGLCD (5 dehydro 4 deoxyglucarate dehydratase decarboxylating): CO2 CO2 + H2O H2O + 2 5 Dioxopentanoate C5H5O4 = 5-Dehydro-4-deoxy-D-glucarate + H+
- BiGG D4DGCD (5 dehydro 4 deoxyglucarate dehydratase): CO2 CO2 + H2O H2O + 2 5 Dioxopentanoate C5H5O4 = H+ + 5 Dehydro 4 deoxy D glucarate C6H6O7
- KEGG R02279 (5-dehydro-4-deoxy-D-glucarate hydro-lyase (decarboxylating)): 5-Dehydro-4-deoxy-D-glucarate <=> 2,5-Dioxopentanoate + H2O + CO2
- MetaCyc 4.2.1.41-RXN: H+ + 5-dehydro-4-deoxy-D-glucarate => CO2 + H2O + 2,5-dioxopentanoate
- Rhea 24608: 5-dehydro-4-deoxy-D-glucarate + H(+) = 2,5-dioxopentanoate + CO2 + H2O
- SABIO-RK 2244: 5-Dehydro-4-deoxy-D-glucarate = H2O + CO2 + 2,5-Dioxopentanoate
- ModelSEED rxn01634 (5-Dehydro-4-deoxy-D-glucarate hydro-lyase (decarboxylating); 5-dehydro-4-deoxy-D-glucarate hydro-lyase (decarboxylating); 5-dehydro-4-deoxy-D-glucarate hydro-lyase (decarboxylating, 2,5-dioxopentanoate-forming); 5-dehydro-4-deoxyglucarate dehydratase; 5-keto-4-deoxy-glucarate dehydratase; D-4-deoxy-5-ketoglucarate hydro-lyase; R02279; deoxyketoglucarate dehydratase): H+ + 5-Dehydro-4-deoxy-D-glucarate = H2O + CO2 + 2,5-Dioxopentanoate
